MLKL (mixed lineage kinase domain-like)
Signalling relations curated in SPIKE. Organism: Homo sapiens.

Interacts with: PITPNA (Y2H) [PMID 17145710, 17353931]; PBX2 (IP) [PMID 14667819, 16189514]